Organism: Homo sapiens
Source: PhosphoSitePlus regulatory sites

Modified sites with a known effect (4):
- S42 phosphorylation: EKIFAEIsHPEEEGD | domain CTNNB1_binding | function: molecular association, regulation | process: transcription, induced | protein binding: CTNNB1 (induced) | PMID 17113388
- S61 phosphorylation: KSSLVNEsEIIPASN | domain CTNNB1_binding | function: molecular association, regulation | process: transcription, induced | protein binding: CTNNB1 (induced) | PMID 17113388
- T155 phosphorylation: SHAVHPLtPLITYSD | domain CTNNB1_binding | function: activity, induced; molecular association, regulation | process: transcription, induced; signaling pathway regulation; transcription, inhibited | protein binding: HDAC1 (disrupted) | note: Wnt/beta-catenin signalling pathway | PMID 12556497; 22373574
- S166 phosphorylation: TYSDEHFsPGSHPSH | domain CTNNB1_binding | function: activity, induced; molecular association, regulation | process: transcription, induced; signaling pathway regulation; transcription, inhibited | protein binding: HDAC1 (disrupted) | note: Wnt/beta-catenin signalling pathway | PMID 12556497; 22373574

Protein: LEF1 (lymphoid enhancer binding factor 1)
Protein type: DNA-binding; Transcription factor
UniProt: Q9UJU2
